Equation: D-xylulose + ATP = D-xylulose 5-phosphate + ADP + H(+)
Left side:
- D-xylulose: CHEBI:17140; formula C5H10O5, charge 0; SMILES O=C(CO)[C@@H](O)[C@H](O)CO
- ATP [ATP(4−)]: CHEBI:30616; formula C10H12N5O13P3, charge -4; SMILES Nc1ncnc2c1ncn2[C@@H]1O[C@H](COP(=O)([O-])OP(=O)([O-])OP(=O)([O-])[O-])[C@@H](O)[C@H]1O
Right side:
- D-xylulose 5-phosphate [D-xylulose 5-phosphate(2−)]: CHEBI:57737; formula C5H9O8P, charge -2; SMILES O=C(CO)[C@@H](O)[C@H](O)COP(=O)([O-])[O-]
- ADP [ADP(3−)]: CHEBI:456216; formula C10H12N5O10P2, charge -3; SMILES Nc1ncnc2c1ncn2[C@@H]1O[C@H](COP(=O)([O-])OP(=O)([O-])[O-])[C@@H](O)[C@H]1O
- H(+) [hydron]: CHEBI:15378; formula H, charge 1; SMILES [H+]
Reaction SMILES (left to right): O=C(CO)[C@@H](O)[C@H](O)CO.NC1=NC=NC2=C1N=CN2[C@@H]1O[C@H](COP(=O)([O-])OP(=O)([O-])OP(=O)([O-])[O-])[C@@H](O)[C@H]1O>>O=C(CO)[C@@H](O)[C@H](O)COP(=O)([O-])[O-].NC1=NC=NC2=C1N=CN2[C@@H]1O[C@H](COP(=O)([O-])OP(=O)([O-])[O-])[C@@H](O)[C@H]1O.[H+]
Status: approved, chemically balanced.

Enzymes curated in Swiss-Prot (34 proteins, 34 organisms):
- Arabidopsis thaliana (Mouse-ear cress): XK2 (Q949W8; experimental; PMID:16920870)
- Escherichia coli (strain K12): xylB (P09099; experimental; PMID:17123542)
- Homo sapiens (Human): XYLB (O75191; experimental; PMID:23179721)
- Actinoplanes missouriensis (strain ATCC 14538 / DSM 43046 / CBS 188.64 / JCM 3121 / NBRC 102363 / NCIMB 12654 / NRRL B-3342 / UNCC 431): xylB (P12867; by sequence model)
- Actinoplanes sp. (strain ATCC 31351 / 3876) (Ampullariella sp.): xylB (P54271; by sequence model)
- Arthrobacter sp. (strain NRRL B3728): xylB (P26909; by sequence model)
- Arthroderma otae (strain ATCC MYA-4605 / CBS 113480) (Microsporum canis): xkiA (C5FSW4)
- Aspergillus clavatus (strain ATCC 1007 / CBS 513.65 / DSM 816 / NCTC 3887 / NRRL 1 / QM 1276 / 107): xkiA (A1CAU3)
- Aspergillus fischeri (strain ATCC 1020 / DSM 3700 / CBS 544.65 / FGSC A1164 / JCM 1740 / NRRL 181 / WB 181) (Neosartorya fischeri): xkiA (A1DEK3)
- Aspergillus flavus (strain ATCC 200026 / FGSC A1120 / IAM 13836 / NRRL 3357 / JCM 12722 / SRRC 167): xkiA (B8NTI4)
- Aspergillus fumigatus (strain ATCC MYA-4609 / CBS 101355 / FGSC A1100 / Af293) (Neosartorya fumigata): xkiA (Q4WUV8)
- Aspergillus fumigatus (strain CBS 144.89 / FGSC A1163 / CEA10) (Neosartorya fumigata): xkiA (B0Y4D5)
- Aspergillus nidulans (strain FGSC A4 / ATCC 38163 / CBS 112.46 / NRRL 194 / M139) (Emericella nidulans): xkiA (Q5ASE0)
- Aspergillus niger: xkiA (Q8X167)
- Aspergillus niger (strain ATCC MYA-4892 / CBS 513.88 / FGSC A1513): xkiA (A2QMS4)
- Aspergillus oryzae (strain ATCC 42149 / RIB 40) (Yellow koji mold): xkiA (Q2U3V4)
- Aspergillus terreus (strain NIH 2624 / FGSC A1156): xkiA (Q0CIL2)
- Bacillus subtilis (strain 168): xylB (P39211; by sequence model)
- Bos taurus (Bovine): XYLB (Q3SYZ6)
- Haemophilus influenzae (strain ATCC 51907 / DSM 11121 / KW20 / Rd): xylB (P44401; by sequence model)
- Klebsiella pneumoniae: xylB (P29444; by sequence model)
- Lactiplantibacillus pentosus (Lactobacillus pentosus): xylB (P21939; by sequence model)
- Lactococcus lactis subsp. lactis (strain IL1403) (Streptococcus lactis): xylB (Q9CFG8; by sequence model)
- Levilactobacillus brevis (Lactobacillus brevis): xylB (P35850; by sequence model)
- Mus musculus (Mouse): Xylb (Q3TNA1)
- Pongo abelii (Sumatran orangutan) (Pongo pygmaeus abelii): XYLB (Q5R830)
- Rattus norvegicus (Rat): Xylb (Q3MIF4)
- Saccharomyces cerevisiae (strain ATCC 204508 / S288c) (Baker's yeast): XKS1 (P42826; curator inference; PMID:9595677)
- Schizosaccharomyces pombe (strain 972 / ATCC 24843) (Fission yeast): xks1 (Q9C0U6; by similarity)
- Staphylococcus epidermidis (strain ATCC 12228 / FDA PCI 1200): xylB (Q8CR47; by sequence model)
- Staphylococcus epidermidis (strain ATCC 35984 / DSM 28319 / BCRC 17069 / CCUG 31568 / BM 3577 / RP62A): xylB (Q5HL88; by sequence model)
- Staphylococcus xylosus: xylB (P27155; by sequence model)
- Streptomyces coelicolor (strain ATCC BAA-471 / A3(2) / M145): xylB (Q9RK00; by sequence model)
- Streptomyces pseudogriseolus (Streptomyces gancidicus) (Streptomyces rubiginosus): xylB (P27156; by sequence model)

Literature: PMID:11606204

Enzyme classification: EC 2.7.1.17, xylulokinase
Gene Ontology function: GO:0004856 D-xylulokinase activity
Cross-references: Reactome R-HSA-5662466.3; EcoCyc XYLULOKIN-RXN; MetaCyc XYLULOKIN-RXN; KEGG R01639
Rhea entry RHEA:10964.
